MNXR171386: reaction in the MetaNetX namespace

Reaction: N(6)-(3-O-phospho-D-fructosyl)-L-lysyl-[protein] (MNXM1091084) + H2O (WATER) = L-lysyl-[protein] (MNXM1091310) + 3-deoxyglucosone (MNXM734880) + phosphate (MNXM9)
Not balanced or not checked.
Compounds:
- N(6)-(3-O-phospho-D-fructosyl)-L-lysyl-[protein] (MNXM1091084; rheaG:15452)
- H2O (WATER; mnx:WATER), H2O, charge 0, SMILES [H]O[H]
- L-lysyl-[protein] (MNXM1091310; rheaG:9752)
- 3-deoxyglucosone (MNXM734880; chebi:60777), C6H10O5, charge 0, SMILES O=CC(=O)C[C@H](O)[C@H](O)CO
- phosphate (MNXM9; chebi:43474), HO4P, charge -2, SMILES [H]OP(=O)([O-])[O-]

The same reaction in each source database:
- Rhea 59836: N(6)-(3-O-phospho-D-fructosyl)-L-lysyl-[protein] + H2O = 3-deoxyglucosone + L-lysyl-[protein] + phosphate
